multiple organisms: enzymatic reactions outside pathways, EC 1.97

Source: MetaCyc

Reactions:
- S-adenosyl-L-methionine + a [formate C acetyltransferase]-glycine + a reduced flavodoxin => a [formate C acetyltransferase]-glycin -2-yl radical + 5'-deoxyadenosine + L-methionine + a flavodoxin semiquinone + H+ (EC 1.97.1.4; TDCEACT-RXN)
   enzyme: pyruvate formate lyase activating enzyme, gene not recorded
   enzyme: Pfl-activating enzyme [Clostridium pasteurianum], encoded by act (Q46267)
- selenate + a reduced unknown electron carrier => selenite + H2O + an oxidized unknown electron carrier (EC 1.97.1.9; RXN0-2101)
   enzyme: selenate reductase [Escherichia coli], encoded by ynfE (b1587) + ynfF (b1588) + ynfG (b1589) + ynfH (b1590); located in periplasm (sensu Gram-negative Bacteria), inner membrane (sensu Gram-negative Bacteria)
- tellurite + a reduced unknown electron carrier => Te0 + an oxidized unknown electron carrier (EC 1.97.1.-; RXN-15119)
   enzyme: tellurite reductase [Escherichia coli], encoded by narG (b1224) + narH (b1225) + narI (b1227); located in inner membrane (sensu Gram-negative Bacteria)
   enzyme: tellurite reductase [Escherichia coli], encoded by narY (b1467) + narZ (b1468) + narV (b1465); located in cytosol, inner membrane (sensu Gram-negative Bacteria)
   enzyme: tellurite reductase [Escherichia coli], encoded by lpd (b0116); located in inner membrane (sensu Gram-negative Bacteria), cytosol
   enzyme: Probable pyridine nucleotide-disulfide oxidoreductase RclA [Escherichia coli], encoded by rclA (b0304); located in cytosol
- S-adenosyl-L-methionine + an inactive ribonucleoside triphosphate reductase + a reduced flavodoxin => an active ribonucleoside triphosphate reductase + 5'-deoxyadenosine + L-methionine + a flavodoxin semiquinone + H+ (EC 1.97.1.-; RNTRACTIV-RXN)
   enzyme: ribonucleoside triphosphate reductase activase [Escherichia coli], encoded by nrdG (b4237); cofactors: a [4Fe-4S] iron-sulfur cluster
